MNXR117911: methylxanthine N(3)-demethylase

Reaction: formaldehyde + NAD(P) + xanthine + H2O = NAD(P)H + 3-methylxanthine + O2
Not balanced or not checked.
Compounds:
- formaldehyde (MNXM1364673; chebi:16842), CH2O, charge 0, SMILES [H]C([H])=O
- NAD(P) (MNXM137; metacycM:NAD-P-OR-NOP), C21H25N7O14P2*, charge -1, SMILES [*]O[C@@H]1[C@H](O)[C@@H](COP(=O)([O-])OP(=O)([O-])OC[C@H]2O[C@@H]([N+]3=CC=CC(C(N)=O)=C3)[C@H](O)[C@@H]2O)O[C@H]1N1C=NC2=C(N)N=CN=C21
- xanthine (MNXM174; chebi:17712), C5H4N4O2, charge 0, SMILES O=C1NC(=O)C2=C(NC=N2)N1
- H2O (WATER; mnx:WATER), H2O, charge 0, SMILES [H]O[H]
- NAD(P)H (MNXM162231; metacycM:NADH-P-OR-NOP), C21H26N7O14P2*, charge -2, SMILES [*]O[C@@H]1[C@H](O)[C@@H](COP(=O)([O-])OP(=O)([O-])OC[C@H]2O[C@@H](N3C=CCC(C(N)=O)=C3)[C@H](O)[C@@H]2O)O[C@H]1N1C=NC2=C1N=CN=C2N
- 3-methylxanthine (MNXM1890; chebi:62208), C6H6N4O2, charge 0, SMILES CN1C(=O)NC(=O)C2=C1N=CN2
- O2 (MNXM735438; chebi:15379), O2, charge 0, SMILES O=O
EC numbers: 1.14.13.179 (methylxanthine N(3)-demethylase)

The same reaction in each source database:
- MetaCyc RXN-13109: 3-methylxanthine + NAD(P)H + dioxygen + H+ => xanthine + NAD(P)+ + formaldehyde + H2O
- ModelSEED rxn42064: O2 + H+ + 3-Methylxanthine + NADH-P-OR-NOP = H2O + Formaldehyde + XAN + NAD-P-OR-NOP
